A compound

## Properties
* Formula: C47H86N7O17P3S
* Exact mass: 1145.5014
* Mol weight: 1146.21

## Reactions
* C22967 + this compound <=> C22968 + CoA (R13397)

## Pathways
* Glycosylphosphatidylinositol (GPI)-anchor biosynthesis (map00563)
* Biosynthesis of unsaturated fatty acids (map01040)
* Fatty acid metabolism (map01212)

## Classification
* Lipids > FA  Fatty acyls > FA07 Fatty esters > FA0705 Fatty acyl CoAs

Name of this compound: Cerotoyl-CoA
KEGG compound C21932
Also called: Hexacosanoyl-CoA

## Cross-references
* PubChem: 376218965
* PDB-CCD: 9NY[PDBj]
